# dTDP-4-ethylamino-3-O-methyl-2,4-dideoxy-L-threo-pentopyranose
KEGG compound C21356

Properties:
Formula: C18H31N3O13P2
Exact mass: 559.1332
Mol weight: 559.40

Reactions:
dTDP-4-ethylamino-3-O-methyl-2,4-dideoxy-L-threo-pentopyranose + Calicheamicin PsAg <=> dTDP + Calicheamicin alpha1(I) (R11420, EC 2.4.2.-)
dTDP-4-ethylamino-3-O-methyl-2,4-dideoxy-L-threo-pentopyranose + Calicheamicin alpha3(I) <=> dTDP + Calicheamicin gamma(1)I (R11421, EC 2.4.2.-)

Pathways:
Polyketide sugar unit biosynthesis (map00523)
Biosynthesis of enediyne antibiotics (map01059)
Biosynthesis of secondary metabolites (map01110)

Cross-references:
PubChem: 319902591
